EC 4.3.2.2: adenylosuccinate lyase (BRENDA) (part 3 of 3)
Reaction: N6-(1,2-dicarboxyethyl)AMP = fumarate + AMP

Camici, M.; Micheli, V.; Ipata, P.L.; Tozzi, M.G. Pediatric neurological syndromes and inborn errors of purine metabolism (2010), Neurochem. Int., 56, 367-378.
Organisms: Homo sapiens
Natural substrates and products: 5-aminoimidazole-4-(N-succinylcarboxamide) ribonucleotide -> 5-aminoimidazole-4-carboxamide ribonucleotide + fumarate; succinyladenosine monophosphate -> AMP + fumarate
Function: malfunction (ADSL deficiency is an autosomal recessive disorder, characterized by severe neurologic involvement including seizures, developmental delay, hypotonia, and autistic features)
Source tissue: erythrocyte; fibroblast; kidney; liver; lymphocyte; muscle
Variants: P100A/D422Y (the mutation leads to a defective enzyme which is inhibited by micromolar concentrations of trans-4-hydroxy-2-nonenal)
Names used: ADSL

Henneke, M.; Dreha-Kulaczewski, S.; Brockmann, K.; van der Graaf, M.; Willemsen, M.A.; Engelke, U.; Dechent, P.; Heerschap, A.; Helms, G.; Wevers, R.A.; Gaertner, J. In vivo proton MR spectroscopy findings specific for adenylosuccinate lyase deficiency (2010), NMR Biomed., 23, 441-445.
Organisms: Homo sapiens
Natural substrates and products: 5-aminoimidazole-4-(N-succinylcarboxamide) ribonucleotide -> 5-aminoimidazole-4-carboxamide ribonucleotide + fumarate
Function: malfunction (adenylosuccinate lyase deficiency is characterized by the accumulation of 5-aminoimidazole-4-(N-succinylcarboxamide) ribonucleotide and succinyladenosine in tissue and body fluids)
Names used: ADSL

Fyfe, P.K.; Dawson, A.; Hutchison, M.T.; Cameron, S.; Hunter, W.N. Structure of Staphylococcus aureus adenylosuccinate lyase (PurB) and assessment of its potential as a target for structure-based inhibitor discovery (2010), Acta Crystallogr. Sect. D, 66, 881-888.
Organisms: Staphylococcus aureus
Protein: purB (Q7A0G9)
Subunits: tetramer (4 * 49600, calculated. Enzyme forms a dimer of dimers, crystallization data)
Molecular weight: 49600 Da (4 * 49600, calculated. Enzyme forms a dimer of dimers, crystallization data)
Crystal structure: in complex with AMP, at 2.5 A resolution, and modeling of oxalate in the active site. Comparisons with the enzyme from Escherichia coli and with human PurB show close similarity of the active sites, but differences in the way that the subunits are assembled into dimers
Names used: PurB

De Zoysa Ariyananda, L.; Antonopoulos, C.; Currier, J.; Colman, R.F. In vitro hybridization and separation of hybrids of human adenylosuccinate lyase from wild-type and disease-associated mutant enzymes (2011), Biochemistry, 50, 1336-1346.
Organisms: Homo sapiens
Substrates and products: (Nomega-L-arginino)succinate -> fumarate + L-arginine
Specific activity: 1 µmol/min/mg (mutant R396H, pH 7.4, 25°C); 1.1 µmol/min/mg (mutant R396H, after treatment with guanidiniumHCl, pH 7.4, 25°C); 1.6 µmol/min/mg (mutant R396C, after treatment with guanidiniumHCl, pH 7.4, 25°C); 1.8 µmol/min/mg (mutant R396C, pH 7.4, 25°C); 7.5 µmol/min/mg (His-tagged mutant L311V, after treatment with guanidiniumHCl, pH 7.4, 25°C); 7.8 µmol/min/mg (His-tagged mutant L311V, pH 7.4, 25°C); 8.3 µmol/min/mg (His-tagged wild-type, after treatment with guanidiniumHCl, pH 7.4, 25°C); 8.4 µmol/min/mg (wild-type, after treatment with guanidiniumHCl, pH 7.4, 25°C); 8.5 µmol/min/mg (His-tagged wild-type, pH 7.4, 25°C); 8.6 µmol/min/mg (wild-type, pH 7.4, 25°C); 8.7 µmol/min/mg (His-tagged mutant R194C, pH 7.4, 25°C); 8.9 µmol/min/mg (His-tagged mutant R194C, after treatment with guanidiniumHCl, pH 7.4, 25°C)
Variants: L311V (about 90% of wild-type actitivy); R194C (about 100% of wild-type actitivy); R396C (about 20% of wild-type actitivy); R396H (about 10% of wild-type actitivy)
Subunits: tetramer (4 * 57000, calculated, His-tagged protein)
Molecular weight: 57000 Da (4 * 57000, calculated, His-tagged protein); 228000 Da (gel filtration, His-tagged protein)
Application: medicine (generation of in vitro hybrids that mimic compound heterozygote ASL for studies on disease-associated mutant enzymes. His-tagged wild-type/non-His-tagged wild-type, His-tagged wild-type/non-His-tagged R396C, His-tagged wild-type/non-His-tagged R396H, His-tagged R194C/non-His-tagged R396C, and His-tagged L311V/non-His-tagged R396H enzyme pairs are used in various hybrids generated by denaturing pairs of enzymes in 1 M guanidinium chloride and renaturing them by removing the denaturant. The hybrids have predominant amounts of heterotetramers. Analysis of the Vmax values of the hybrids indicates that most of the subunits behave independently. However, the hybrid tetramers retain weak positive cooperativity)

Yuan, T.; Gu, J.R.; Gu, W.B.; Wu, J.; Ge, S.R.; Xu, H. Molecular cloning, characterization and expression analysis of adenylosuccinate lyase gene in grass carp (Ctenopharyngodon idella) (2011), Mol. Biol. Rep., 38, 2059-2065.
Organisms: Ctenopharyngodon idella
Protein: adsl (B2LS18)
Source tissue: brain; gill (lowest expression); gut; heart; kidney (low expression); liver; muscle (highest expression)
Subunits: x * 54552, calculated
Molecular weight: 54552 Da (x * 54552, calculated)
Cloning: expression in Escherichia coli

Toth, E.A.; Worby, C.; Dixon, J.E.; Goedken, E.R.; Marqusee, S.; Yeates, T.O. The crystal structure of adenylosuccinate lyase from Pyrobaculum aerophilum reveals an intracellular protein with three disulfide bonds (2000), J. Mol. Biol., 301, 433-450.
Organisms: Pyrobaculum aerophilum, Pyrobaculum aerophilum DSM 7523
Protein: PAE0972 (Q8ZY28) [Pyrobaculum aerophilum, Pyrobaculum aerophilum DSM 7523]
Localisation: intracellular [Pyrobaculum aerophilum]
pH optimum: 8.5 (assay at) [Pyrobaculum aerophilum]
Stability: the structure of adenylosuccinate lyase reveals that this protein contains three disulfide bonds that contribute significantly to its stability against thermal and chemical denaturation [Pyrobaculum aerophilum]
Crystal structure: crystal structure is determined to 2.1 resolution. Hanging drop vapor diffusion method at 18°C [Pyrobaculum aerophilum]

Ray, S.P.; Deaton, M.K.; Capodagli, G.C.; Calkins, L.A.; Sawle, L.; Ghosh, K.; Patterson, D.; Pegan, S.D. Structural and biochemical characterization of human adenylosuccinate lyase (ADSL) and the R303C ADSL deficiency-associated mutation (2012), Biochemistry, 51, 6701-6713.
Organisms: Homo sapiens
Protein: ADSL (P30566)
Natural substrates and products: 1-(5-phosphoribosyl)-4-(N-succinocarboxamide)-5-aminoimidazole -> 5'-phosphoribosyl-5-amino-4-imidazolecarboxamide + fumarate; succinyladenosine monophosphate -> AMP + fumarate
Substrates and products: interaction between the enzyme and phosphoribosylsuccinyl-aminoimidazole carboxamide, isothermal titration calorimetry, overview. Modeling of AMPand phosphoribosylaminoimidazole carboxamide, and fumarate binding in the active site of wild-type and R303C mutant enzymes
KM: the enzyme shows cooperativity and does not follow simple Michaelis-Menten kinetics, kinetic analysis, overview
Function: malfunction (enzyme mutation R303C is involved in ADSL deficiency, a rare autosomal recessive disorder, which causes a defect in purine metabolism resulting in neurological and physiological symptoms. The R303C mutation potentially has a disproportional decrease in activity toward its substrates); metabolism (the enzyme executes two non-sequential steps in the de novo synthesis of AMP: the conversion of phosphoribosylsuccinyl-aminoimidazole carboxamide to phosphoribosylaminoimidazole carboxamide, which occurs in the de novo synthesis of IMP, and the conversion of adenylosuccinate to AMP, which occurs in the de novo synthesis of AMP and also in the purine nucleotide cycle, using the same active site)
Source tissue: fibroblast
Variants: R303C (naturally occuring type II mutation, observed as a homozygous mutation in two unrelated patients, the mutant shows reduced activity compared to the wild-type enzyme, KM values of R303C enzyme mutant increase 4fold for phosphoribosylsuccinyl-aminoimidazole carboxamide compared to that of wild-type enzyme, for succinyladenosine monophosphate the change is almost negligible, substrate binding of the enzyme is latered compared to the wild-type)
Subunits: homotetramer (recombinant His-tagged wild-type and R303C mutant enzymes, static light scattering)
Molecular weight: 214500 Da (recombinant His-tagged R303C mutant enzyme); 225000 Da (recombinant His-tagged wild-type enzyme)
pH optimum: 7.4 (assay at)
Temperature optimum: 25 °C (assay at)
Crystal structure: purified wild-type apo-enzyme and enzyme mutant R303C, high throughput screening by sitting drop method, method optimization, mixing of 0.004 ml of protein solution with 0.004 ml of reservoir solution and equilibration against 0.5 ml of reservoir solution, with a precipitant gradient for the native enzyme of 18-28% w/v PEG 6000, 0.1 M Tris, pH 8.0, and 12.5 mM MgCl2 hexahydrate, and for enzyme mutant R303C, a precipitant gradient of 18-28% w/v PEG 8000, 0.1 M Tris, pH 8.5, and 12.5 mM spermine tetrahydrochloride, X-ray diffraction structure determination and analysis at 2.7 A and 2.6 A resolution, respectively
Cloning: expression of His-tagged wild-type and mutant enzymes in Escherichia coli strain Rosetta 2(DE3)pLysS
Purification: recombinant His-tagged wild-type and mutant enzymes from Escherichia coli strain Rosetta 2(DE3)pLysS by nickel affinity chromatography, dialysis, cleavage of the His-tag through thrombin, and gel filtration, to homogeneity
Names used: ADSL

Ray, S.P.; Duval, N.; Wilkinson, T.G.; Shaheen, S.E.; Ghosh, K.; Patterson, D. Inherent properties of adenylosuccinate lyase could explain S-Ado/SAICAr ratio due to homozygous R426H and R303C mutations (2013), Biochim. Biophys. Acta, 1834, 1545-1553.
Organisms: Homo sapiens
Natural substrates and products: phosphoribosylsuccinyl-aminoimidazole carboxamide -> phosphoribosylaminoimidazole carboxamide + fumarate; succinyladenosine monophosphate -> AMP + fumarate
KM: non-linear dependence of the activities on the substrate ratios due to competitive binding. The enzyme does not follow simple Michaelis-Menten kinetics, kinetic analysis of wild-type and mutant enzymes, overview. Wild-type enzyme and mutant R426H appear to have equivalent cooperative binding on both substrates, while mutant R303C demonstrates no cooperativity; 0.0007 mM for phosphoribosylsuccinyl-aminoimidazole carboxamide (recombinant His-tagged mutant R426H, pH 7.4, 25°C); 0.0014 mM for succinyladenosine monophosphate (recombinant His-tagged mutant R426H, pH 7.4, 25°C); 0.00174 mM for phosphoribosylsuccinyl-aminoimidazole carboxamide (recombinant His-tagged wild-type enzyme, pH 7.4, 25°C); 0.0021 mM for succinyladenosine monophosphate (recombinant His-tagged wild-type enzyme, pH 7.4, 25°C); 0.0027 mM for succinyladenosine monophosphate (recombinant His-tagged mutant R303C, pH 7.4, 25°C); 0.009 mM for phosphoribosylsuccinyl-aminoimidazole carboxamide (recombinant His-tagged mutant R303C, pH 7.4, 25°C)
kcat/KM: 915 mM-1 s-1 for succinyladenosine monophosphate (recombinant His-tagged mutant R303C, pH 7.4, 25°C); 3640 mM-1 s-1 for phosphoribosylsuccinyl-aminoimidazole carboxamide (recombinant His-tagged mutant R303C, pH 7.4, 25°C); 17800 mM-1 s-1 for succinyladenosine monophosphate (recombinant His-tagged mutant R426H, pH 7.4, 25°C); 25200 mM-1 s-1 for succinyladenosine monophosphate (recombinant His-tagged wild-type enzyme, pH 7.4, 25°C); 37500 mM-1 s-1 for phosphoribosylsuccinyl-aminoimidazole carboxamide (recombinant His-tagged mutant R426H, pH 7.4, 25°C); 50900 mM-1 s-1 for phosphoribosylsuccinyl-aminoimidazole carboxamide (recombinant His-tagged wild-type enzyme, pH 7.4, 25°C)
Specific activity: 6.4 µmol/min/mg (purified recombinant His-tagged mutant R426H enzyme, substrate phosphoribosylsuccinyl-aminoimidazole carboxamide, pH 7.4, 25°C); 6.7 µmol/min/mg (purified recombinant His-tagged mutant R426H enzyme, substrate succinyladenosine monophosphate, pH 7.4, 25°C); 13.9 µmol/min/mg (purified recombinant His-tagged wild-type enzyme, substrate succinyladenosine monophosphate, pH 7.4, 25°C); 23.3 µmol/min/mg (purified recombinant His-tagged wild-type enzyme, substrate phosphoribosylsuccinyl-aminoimidazole carboxamide, pH 7.4, 25°C)
Function: malfunction (missense mutations in the protein lead to enzyme deficiency, an inborn error of purine metabolism characterized by neurological and physiological symptoms. Enzyme deficiency is biochemically diagnosed by elevated levels of succinylaminoimidazolecarboxamide riboside and succinyladenosine, the dephosphorylated derivatives of the substrates. Succinyladenosine/succinylaminoimidazolecarboxamide riboside ratios are associated with three phenotypic groups); metabolism (adenylosuccinate lyase is involved in the de novo purine biosynthesis pathway and purine nucleotide cycle)
Variants: A219V (site-directed mutagenesis, inactive mutant); R303C (naturally occuring mutation, causing the mild form, Type II, of enzyme deficiency, the mutant shows reduced activity compared to the wild-type enzyme, mutation R303C increases the KM value); R426H (naturally occuring mutation, causing the severe form, Type I, of enzyme deficiency, the mutant shows reduced activity compared to the wild-type enzyme, mutation R426H reduces the KM value)
Subunits: homotetramer
pH optimum: 7.4 (assay at)
Temperature optimum: 25 °C (assay at)
Cloning: expression of N-terminally His-tagged wild-type and mutant enzymes in Escherichia coli strain Rosetta 2(DE3)pLysS
Purification: recombinant His-tagged wild-type and mutant enzymes from Escherichia coli strain Rosetta 2(DE3)pLysS by nickel affinity chromatography
Names used: ADSL

Banerjee, S.; Agrawal, M.J.; Mishra, D.; Sharan, S.; Balaram, H.; Savithri, H.S.; Murthy, M.R. Structural and kinetic studies on adenylosuccinate lyase from Mycobacterium smegmatis and Mycobacterium tuberculosis provide new insights on the catalytic residues of the enzyme (2014), FEBS J., 281, 1642-1658.
Organisms: Mycobacterium tuberculosis, Mycolicibacterium smegmatis
Protein: purB (A0R4I6) [Mycolicibacterium smegmatis]
Natural substrates and products: 5-aminoimidazole-(N-succinylocarboxamide) ribotide -> 5-aminoimidazole-4-carboxamide ribotide + fumarate [Mycobacterium tuberculosis, Mycolicibacterium smegmatis]; the activity of the Mycobacterium tuberculosis enzyme is particularly low [Mycobacterium tuberculosis]; succinyladenosine monophosphate <=> AMP + fumarate [Mycobacterium tuberculosis, Mycolicibacterium smegmatis]
KM: Michaelis-Menten kinetics [Mycobacterium tuberculosis, Mycolicibacterium smegmatis]; 0.0437 mM for succinyladenosine monophosphate (pH 7.6, 37°C) [Mycolicibacterium smegmatis]; 0.2042 mM for succinyladenosine monophosphate (pH 7.6, 37°C) [Mycobacterium tuberculosis]
kcat: 0.1 s-1 for succinyladenosine monophosphate (pH 7.6, 37°C) [Mycobacterium tuberculosis]; 0.7 s-1 for succinyladenosine monophosphate (pH 7.6, 37°C) [Mycolicibacterium smegmatis]
kcat/KM: 0.5 mM-1 s-1 for succinyladenosine monophosphate (pH 7.6, 37°C) [Mycobacterium tuberculosis]; 16.02 mM-1 s-1 for succinyladenosine monophosphate (pH 7.6, 37°C) [Mycolicibacterium smegmatis]
Function: evolution (the enzyme structurally resembles the enzymes of the aspartase/fumarase superfamily, conserved flexible C3 loop, phylogenetic analysis) [Mycobacterium tuberculosis]; evolution (the enzyme structure adheres to the fold of the enzymes of the aspartase/fumarase superfamily, conserved flexible C3 loop, phylogenetic analysis) [Mycolicibacterium smegmatis]; homology modeling of the enzyme structure using the Mycobacterium smegmatis enzyme structure as a template, comparison to the human enzyme structure and other enzymes, structure-function relationship analysis based on the Mycobacterium smegmatis enzyme structure, active site residues, overview [Mycobacterium tuberculosis]; structure-function relationship analysis, active site residues, overview [Mycolicibacterium smegmatis]; physiological function (a housekeeping enzyme) [Mycobacterium tuberculosis, Mycolicibacterium smegmatis]
Subunits: homotetramer (the enzyme forms a tight tetramer with three independent stable interfaces, protomer flexibility and partial disorder. The C3 loop is mostly disordered in subunits B and C, the Mycobacterium smegmatis enzyme is the first reported unliganded enzyme structure in which the C3 loop is ordered at least partially) [Mycolicibacterium smegmatis]
pH optimum: 7.6 [Mycobacterium tuberculosis]; 8 [Mycolicibacterium smegmatis]
Temperature optimum: 37 °C (assay at) [Mycobacterium tuberculosis, Mycolicibacterium smegmatis]
Crystal structure: purified enzyme, X-ray diffraction structure determination and analysis at 2.16 A resolution [Mycolicibacterium smegmatis]; purified enzyme, X-ray diffraction structure determination is not possible [Mycobacterium tuberculosis]
Cloning: phylogenetic analysis [Mycobacterium tuberculosis, Mycolicibacterium smegmatis]
Names used: ASL [Mycobacterium tuberculosis]

Bierau, J.; Pooters, I.N.; Visser, D.; Bakker, J.A. An HPLC-based assay of adenylosuccinate lyase in erythrocytes (2011), Nucleosides Nucleotides Nucleic Acids, 30, 908-917.
Organisms: Homo sapiens
Natural substrates and products: 1-(5-phosphoribosyl)-4-(N-succinocarboxamide)-5-aminoimidazole -> 5'-phosphoribosyl-5-amino-4-imidazolecarboxamide + fumarate; succinyladenosine monophosphate -> AMP + fumarate
Substrates and products: development of a rapid and simple HPLC-based assay method to quantitatively measure ADSL activity with succinyladenosine monophosphate in erythrocytes using isocratic ionpairing reversed-phase HPLC with UV-detection, overview
Inhibitors (-): CuSO4 (complete inhibition at 0.05 mM)
KM: 0.0091 mM for succinyladenosine monophosphate (wild-type enzyme, pH 8.1, 37°C)
Function: malfunction (ADSL enzyme deficiency is a disorder of purine metabolism with a broad clinical spectrum. The enzyme deficit causes a highly variable clinical presentation varying from a relatively mild presentation with slight motor retardation and severe muscle hypotonia to severe neonatal onset convulsions accompanied by severe mental retardation); metabolism (the enzyme is a bifunctional protein that is involved in both purine de novo synthesis and purine interconversion. It catalyzes the formation of phosphoribosylaminoimidazole carboxamide and succinate from phosphoribosylsuccinyl-aminoimidazole carboxamide in the biosynthesis of IMP from phosphoribosylpyrophosphate. Alternatively, the enzyme catalyzes the synthesis of AMP and succinate from succinyl-AMP in the interconversion of IMP into AMP)
Source tissue: erythrocyte
Names used: ADSL

Stuer-Lauridsen, B.; Nygaard, P. Purine salvage in two halophilic archaea: characterization of salvage pathways and isolation of mutants resistant to purine analogs (1998), J. Bacteriol., 180, 457-463.
Organisms: Halobacterium salinarum, Haloferax volcanii
Substrates and products: adenylosuccinate -> adenosine monophosphate + fumarate [Halobacterium salinarum, Haloferax volcanii]
Specific activity: 20 µmol/min/mg (crude cell extract, presence of 1 M KCl, pH 7.5, temperature not specified in the publication) [Haloferax volcanii]; 40 µmol/min/mg (crude cell extract, presence of 1 M KCl, pH 7.5, temperature not specified in the publication) [Halobacterium salinarum]
Function: metabolism (comparison of growth characteristics including intracellular protein levels, RNA content, and nucleotide pool sizes between the extreme halophile Halobacterium halobium and the moderate halophile Haloferax volcanii. The differences in the metabolism of purine bases and nucleosides and the sensitivity to purine analogs between the two halobacteria are reflected in differences in purine enzyme levels) [Halobacterium salinarum, Haloferax volcanii]

Gooding, J.R.; Jensen, M.V.; Dai, X.; Wenner, B.R.; Lu, D.; Arumugam, R.; Ferdaoussi, M.; MacDonald, P.E.; Newgard, C.B. Adenylosuccinate is an insulin secretagogue derived from glucose-induced purine metabolism (2015), Cell Rep., 13, 157-167 .
Organisms: Rattus norvegicus
Protein: Adsl (D3ZW08)
Natural substrates and products: (S)-2-[5-amino-1-(5-phospho-D-ribosyl)imidazole-4-carboxamido]succinate -> fumarate + 5-amino-1-(5-phospho-D-ribosyl)imidazole-4-carboxamide; N6-(1,2-dicarboxyethyl)AMP -> fumarate + AMP
Function: malfunction (knockdown of adenylosuccinate lyase causes small increases in AMP, ADP and ATP levels. It does not result in decreases in other adenine nucleotides); metabolism (glucose-induced flux through de novo purine synthesis and adenylosuccinate synthase 2 drive increases in adenylosuccinate levels in beta-cells, causing enhanced insulin granule exocytosis); metabolism (the enzyme plays two important roles in nucleotide metabolism, serving first to catalyze a proximal step in the purine biosynthetic pathway, the conversion of SAICAR to AICAR (ZMP), and then also acting to degrade S-AMP to AMP and fumarate more distally)
Expression: down-regulated (pharmacologic or molecular inhibition of adenylosuccinate synthase expression impairs glucose-stimulated insulin secretion from islet beta-cells)
Source tissue: INS-1 823/13 cell
Names used: ADSL

Galina, L.; Dalberto, P.; Martinelli, L.; Roth, C.; Pinto, A.; Villela, A.; Bizarro, C.; MacHado, P.; Timmers, L.; De Souza, O.; De Carvalho Filho, E.; Basso, L.; Santos, D. Biochemical, thermodynamic and structural studies of recombinant homotetrameric adenylosuccinate lyase from Leishmania braziliensis (2017), RSC Adv., 7, 54347-54360 .
Organisms: Leishmania braziliensis
Protein: LBRM_04_0500 (A4H3W5)
Natural substrates and products: (S)-2-[5-amino-1-(5-phospho-D-ribosyl)imidazole-4-carboxamido]succinate -> fumarate + 5-amino-1-(5-phospho-D-ribosyl)imidazole-4-carboxamide (the enzyme is involved in both de novo and salvage pathways of purine biosynthesis); N6-(1,2-dicarboxyethyl)AMP -> fumarate + AMP (the enzyme is involved in both de novo and salvage pathways of purine biosynthesis)
Substrates and products: (S)-2-[5-amino-1-(5-phospho-D-ribosyl)imidazole-4-carboxamido]succinate -> fumarate + 5-amino-1-(5-phospho-D-ribosyl)imidazole-4-carboxamide; N6-(1,2-dicarboxyethyl)AMP -> fumarate + AMP (the enzyme follows a Uni-Bi ordered kinetic mechanism, in which release of fumarate is followed by AMP to yield free enzyme)
KM: 0.0111 mM for (S)-2-[5-amino-1-(5-phospho-D-ribosyl)imidazole-4-carboxamido]succinate (pH 7.5, 25°C)
kcat: 337 s-1 for (S)-2-[5-amino-1-(5-phospho-D-ribosyl)imidazole-4-carboxamido]succinate (pH 7.5, 25°C)
kcat/KM: 30360 mM-1 s-1 for (S)-2-[5-amino-1-(5-phospho-D-ribosyl)imidazole-4-carboxamido]succinate (pH 7.5, 25°C)
Function: metabolism (the enzyme is involved in both de novo and salvage pathways of purine biosynthesis)
Subunits: homotetramer (4 * 51000, SDS-PAGE)
Storage: -20°C or -80°C, pH 7.0, 150 mM KCl, 1 mM EDTA, 1 mM DTT and 10% glycerol, 3 months, the recombinant enzyme loses more than 50% of initial activity
Cloning: expression in Escherichia coli BL21(DE3)
Application: drug development (as Leishmania species lack the de novo pathway and are dependent on the salvage pathway to supply their purine requirements, LbASL could thus represent a drug target for the development of chemical agents to treat leishmaniasis)
Names used: ASL